L-methionine biosynthesis via de novo pathway in Rhizobium johnstonii (strain DSM 114642 / LMG 32736 / 3841) (Rhizobium leguminosarum bv. viciae)

Class: Amino-acid biosynthesis

Sub-pathway: L-homocysteine from L-cystathionine
Step 1 of 1: Putative cystathionine beta-lyase, gene metC (RL2205), UniProt Q52811, EC 4.4.1.13
  L,L-cystathionine + H2O = L-homocysteine + pyruvate + NH4(+) [RHEA:13965]
  an S-substituted L-cysteine + H2O = a thiol + pyruvate + NH4(+) [RHEA:18121]
  Cofactors: pyridoxal 5'-phosphate
  Evidence for the pathway: by similarity

Sub-pathway: O-acetyl-L-homoserine from L-homoserine
Step 1 of 1: Homoserine O-acetyltransferase, gene metAA (RL4606), UniProt Q1MAE9, EC 2.3.1.31
  L-homoserine + acetyl-CoA = O-acetyl-L-homoserine + CoA [RHEA:13701]
  Location: Cytoplasm
  Evidence for the pathway: by sequence model
